Reaction: O2 + Pyridoxine <-> H2O2 + Pyridoxal (SABIO-RK)
Pathways: Metabolic pathways; Microbial metabolism in diverse environments; Vitamin B6 metabolism
KEGG Reaction: R01711